Reaction: O2 + Eugenol <-> H2O2 + Coniferyl alcohol (SABIO-RK)

Penicillium simplicissimum: vanillyl-alcohol oxidase (EC 1.1.3.38), VAOA (P56216). Source: Laboratory-evolved vanillyl-alcohol oxidase produces natural vanillin (PMID 15169773).
  - Eugenol + O2 => H2O2 + Coniferyl alcohol; recombinant; pH 7.5, 25 °C; kcat 14 s^-1, concentration(unknown compound) 5e-08 to 1e-06 M, Km(Eugenol) 2e-06 M
  - O2 + Eugenol => H2O2 + Coniferyl alcohol
  - O2 + Eugenol => Coniferyl alcohol + H2O2
  - Eugenol + O2 => H2O2 + Coniferyl alcohol; recombinant; pH 10, 25 °C; kcat 39 s^-1, Km(Eugenol) 1.9e-05 M, concentration(unknown compound) 5e-08 to 1e-06 M
  - Eugenol + O2 => H2O2 + Coniferyl alcohol
  - Eugenol + O2 => Coniferyl alcohol + H2O2